Pathway figure: Altered Mitochondrial Metabolism in Thyroid Cancer Development and Mitochondria-Targeted Thyroid Cancer Treatment
Paper: The Role of Altered Mitochondrial Metabolism in Thyroid Cancer Development and Mitochondria-Targeted Thyroid Cancer Treatment. Siarhei A. Dabravolski, et al. Int J Mol Sci. 2022 Jan;23(1):460. PMC8745127, F2
Candidate Homo sapiens genes, from OCR of the figure and alias matching: MST1, INF2, MFN2, PINK1, GRB7, BAX, FIS1, MFN1, OPA1

Caption: The role of the Hippo pathway in the regulation of mitochondrial biogenesis, mitochondria-mediated apoptosis, mitochondrial dynamics, and mitophagy. When the Hippo pathway is ‘‘off’’, YAP combines with TAZ to target the expression of mitochondria-related genes (to regulate mitochondrial biogenesis, dynamics, and mitophagy). In addition, the components of the Hippo pathway closely interact with the JNK/MAPK pathway to regulate mitochondrial dynamics and mitophagy. Arrows or blunt ends indicate regulation or inhibition, respectively, dashed arrow—skipped steps/components in the pathway. Drp1—dynamin-related protein 1, Mfn1/2—mitofusin1/2, OPA1—optic atrophy protein 1, INF2—inverted formin 2, JNK—c-Jun N-terminal kinase, MAPK—mitogen-activated protein kinase, PGC1α—peroxisome proliferator-activated receptor-a coactivator 1, PINK1—PTEN-Induced Kinase 1, YAP—Yes-Associated Protein 1, TAZ—Tafazzin, BAX—BCL2-Associated X, BCL-xL—Apoptosis Regulator Bcl-X, GRB7—Growth Factor Receptor Bound Protein 7.
